A lipid-related gene of Rattus norvegicus (LIPID MAPS Proteome Database).

Name of this entry: Acot11, acyl-CoA thioesterase 11 (Rattus norvegicus).